Organism: Homo sapiens
Source: DIANA-TarBase

Experimentally supported targets (19):
PATJ, ZFP36L1, FFAR4, IARS1, YTHDF2, RND2, KIF2C, CHPF2, BCL2, CDK16, FLII, PPIA, CARMIL3, TUBB3, CKAP5, CIC, NADSYN1, CHD7, ADCK2

microRNA: hsa-miR-1307-3p
